MNXR204074: reaction in the MetaNetX namespace

Reaction: 7-Hydroxyefavirenz [side 1] = 7-Hydroxyefavirenz [side 2]
Mass and charge balanced. Transport between compartments.

The same reaction in each source database:
- VMH 7OH_EFVte: 7-hydroxy-Efavirenz [cytosol] => 7-hydroxy-Efavirenz [extracellular]
- VMH 7OH_EFVtepp: 7-hydroxy-Efavirenz [cytosol] => 7-hydroxy-Efavirenz [periplasm]
- VMH 7OH_EFVtex: 7-hydroxy-Efavirenz [extracellular] => 7-hydroxy-Efavirenz [periplasm]
